# Spliceosome, E complex

Organism: Homo sapiens
Source: CORUM
Cell line: HeLa cells
Purification: cosedimentation through density gradient; pull down
Reference: PMID 22110043

Spliceosomes assemble in a series of consecutive steps that produce complexes E, A, B and C. First, in the E complex, the 5' - and 3' -splice sites of an intron are recognized by the specific binding of the U1 snRNP and the proteins U2 auxiliary factor (U2AF), respectively.

Subunits (129):
- ACTBL2 (actin beta like 2): Beta-actin-like protein 2
- ACTL6A (actin like 6A): Actin-like protein 6A
- ALYREF (Aly/REF export factor): THO complex subunit 4
- ARID1A (AT-rich interaction domain 1A): AT-rich interactive domain-containing protein 1A
- ARID1B (AT-rich interaction domain 1B): AT-rich interactive domain-containing protein 1B
- ARID2 (AT-rich interaction domain 2): AT-rich interactive domain-containing protein 2
- BCAS2 (BCAS2 pre-mRNA processing factor): Pre-mRNA-splicing factor SPF27
- CHD4 (chromodomain helicase DNA binding protein 4): Chromodomain-helicase-DNA-binding protein 4
- CHD8 (chromodomain helicase DNA binding protein 8): Chromodomain-helicase-DNA-binding protein 8
- CHERP (calcium homeostasis endoplasmic reticulum protein): Calcium homeostasis endoplasmic reticulum protein
- CPSF1 (cleavage and polyadenylation specific factor 1): Cleavage and polyadenylation specificity factor subunit 1
- CPSF6 (cleavage and polyadenylation specific factor 6): Cleavage and polyadenylation specificity factor subunit 6
- CPSF7 (cleavage and polyadenylation specific factor 7): Cleavage and polyadenylation specificity factor subunit 7
- DDX17 (DEAD-box helicase 17): Probable ATP-dependent RNA helicase DDX17
- DDX20 (DEAD-box helicase 20): Probable ATP-dependent RNA helicase DDX20
- DDX23 (DEAD-box helicase 23): Probable ATP-dependent RNA helicase DDX23
- DDX39A (DExD-box helicase 39A): ATP-dependent RNA helicase DDX39A
- DDX39B (DExD-box helicase 39B): Spliceosome RNA helicase DDX39B
- DDX46 (DEAD-box helicase 46): Probable ATP-dependent RNA helicase DDX46
- DDX5 (DEAD-box helicase 5): Probable ATP-dependent RNA helicase DDX5
- DHX15 (DEAH-box helicase 15): ATP-dependent RNA helicase DHX15
- DHX9 (DExH-box helicase 9): ATP-dependent RNA helicase A
- DNAJC8 (DnaJ heat shock protein family (Hsp40) member C8): DnaJ homolog subfamily C member 8
- EFTUD2 (elongation factor Tu GTP binding domain containing 2): 116 kDa U5 small nuclear ribonucleoprotein component
- FUS (FUS DNA/RNA binding protein): RNA-binding protein FUS
- GEMIN2 (gem nuclear organelle associated protein 2): Gem-associated protein 2
- GEMIN4 (gem nuclear organelle associated protein 4): Gem-associated protein 4
- GEMIN5 (gem nuclear organelle associated protein 5): Gem-associated protein 5
- GEMIN6 (gem nuclear organelle associated protein 6): Gem-associated protein 6
- GEMIN8 (gem nuclear organelle associated protein 8): Gem-associated protein 8
- HNRNPA0 (heterogeneous nuclear ribonucleoprotein A0): Heterogeneous nuclear ribonucleoprotein A0
- HNRNPA1 (heterogeneous nuclear ribonucleoprotein A1): Heterogeneous nuclear ribonucleoprotein A1
- HNRNPA2B1 (heterogeneous nuclear ribonucleoprotein A2/B1): Heterogeneous nuclear ribonucleoproteins A2/B1
- HNRNPC (heterogeneous nuclear ribonucleoprotein C): Heterogeneous nuclear ribonucleoproteins C1/C2
- HNRNPD (heterogeneous nuclear ribonucleoprotein D): Heterogeneous nuclear ribonucleoprotein D0
- HNRNPF (heterogeneous nuclear ribonucleoprotein F): Heterogeneous nuclear ribonucleoprotein F
- HNRNPH1 (heterogeneous nuclear ribonucleoprotein H1): Heterogeneous nuclear ribonucleoprotein H
- HNRNPK (heterogeneous nuclear ribonucleoprotein K): Heterogeneous nuclear ribonucleoprotein K
- HNRNPL (heterogeneous nuclear ribonucleoprotein L): Heterogeneous nuclear ribonucleoprotein L
- HNRNPM (heterogeneous nuclear ribonucleoprotein M): Heterogeneous nuclear ribonucleoprotein M
- HNRNPR (heterogeneous nuclear ribonucleoprotein R): Heterogeneous nuclear ribonucleoprotein R
- HNRNPU (heterogeneous nuclear ribonucleoprotein U): Heterogeneous nuclear ribonucleoprotein U
- HTATSF1 (HIV-1 Tat specific factor 1): 17S U2 SnRNP complex component HTATSF1
- KHSRP (KH-type splicing regulatory protein): Far upstream element-binding protein 2
- LSM4 (LSM4 homolog, U6 small nuclear RNA and mRNA degradation associated): U6 snRNA-associated Sm-like protein LSm4
- LUC7L2 (LUC7 like 2, pre-mRNA splicing factor): Putative RNA-binding protein Luc7-like 2
- LUC7L3 (LUC7 like 3 pre-mRNA splicing factor): Luc7-like protein 3
- MTREX (Mtr4 exosome RNA helicase): Exosome RNA helicase MTR4
- NCBP1 (nuclear cap binding protein subunit 1): Nuclear cap-binding protein subunit 1
- NCBP2 (nuclear cap binding protein subunit 2): Nuclear cap-binding protein subunit 2
- NUDT21 (nudix hydrolase 21): Cleavage and polyadenylation specificity factor subunit 5
- PBRM1 (polybromo 1): Protein polybromo-1
- PCBP1 (poly(rC) binding protein 1): Poly(rC)-binding protein 1
- PCBP2 (poly(rC) binding protein 2): Poly(rC)-binding protein 2
- PHF5A (PHD finger protein 5A): PHD finger-like domain-containing protein 5A
- PPIH (peptidylprolyl isomerase H): Peptidyl-prolyl cis-trans isomerase H
- PRPF19 (pre-mRNA processing factor 19): Pre-mRNA-processing factor 19
- PRPF3 (pre-mRNA processing factor 3): U4/U6 small nuclear ribonucleoprotein Prp3
- PRPF31 (pre-mRNA processing factor 31): U4/U6 small nuclear ribonucleoprotein Prp31
- PRPF4 (pre-mRNA splicing tri-snRNP complex factor PRPF4): U4/U6 small nuclear ribonucleoprotein Prp4
- PRPF40A (pre-mRNA processing factor 40A): Pre-mRNA-processing factor 40 homolog A
- PRPF6 (pre-mRNA processing factor 6): Pre-mRNA-processing factor 6
- PRPF8 (pre-mRNA processing factor 8): Pre-mRNA-processing-splicing factor 8
- PUF60 (poly(U) binding splicing factor 60): Poly(U)-binding-splicing factor PUF60
- RBM10 (RNA binding motif protein 10): RNA-binding protein 10
- RBM17 (RNA binding motif protein 17): Splicing factor 45
- RBM25 (RNA binding motif protein 25): RNA-binding protein 25
- RBM39 (RNA binding motif protein 39): RNA-binding protein 39
- RBM42 (RNA binding motif protein 42): RNA-binding protein 42
- RBM7 (RNA binding motif protein 7): RNA-binding protein 7
- RBMXL2 (RBMX like 2): RNA-binding motif protein, X-linked-like-2
- RUVBL1 (RuvB like AAA ATPase 1): RuvB-like 1
- RUVBL2 (RuvB like AAA ATPase 2): RuvB-like 2
- SART1 (spliceosome associated factor 1, recruiter of U4/U6.U5 tri-snRNP): U4/U6.U5 tri-snRNP-associated protein 1
- SART3 (spliceosome associated factor 3, U4/U6 recycling protein): Squamous cell carcinoma antigen recognized by T-cells 3
- SCAF4 (SR-related CTD associated factor 4): SR-related and CTD-associated factor 4
- SF1 (splicing factor 1): Splicing factor 1
- SF3A1 (splicing factor 3a subunit 1): Splicing factor 3A subunit 1
- SF3A2 (splicing factor 3a subunit 2): Splicing factor 3A subunit 2
- SF3A3 (splicing factor 3a subunit 3): Splicing factor 3A subunit 3
- SF3B1 (splicing factor 3b subunit 1): Splicing factor 3B subunit 1
- SF3B2 (splicing factor 3b subunit 2): Splicing factor 3B subunit 2
- SF3B3 (splicing factor 3b subunit 3): Splicing factor 3B subunit 3
- SF3B4 (splicing factor 3b subunit 4): Splicing factor 3B subunit 4
- SF3B6 (splicing factor 3b subunit 6): Splicing factor 3B subunit 6
- SFSWAP (splicing factor SWAP): Splicing factor, suppressor of white-apricot homolog
- SMARCA1 (SNF2 related chromatin remodeling ATPase 1): Probable global transcription activator SNF2L1
- SMARCA2 (SWI/SNF related BAF chromatin remodeling complex subunit ATPase 2): Probable global transcription activator SNF2L2
- SMARCA4 (SWI/SNF related BAF chromatin remodeling complex subunit ATPase 4): Transcription activator BRG1
- SMARCB1 (SWI/SNF related BAF chromatin remodeling complex subunit B1): SWI/SNF-related matrix-associated actin-dependent regulator of chromatin subfamily B member 1
- SMARCC1 (SWI/SNF related BAF chromatin remodeling complex subunit C1): SWI/SNF complex subunit SMARCC1
- SMARCC2 (SWI/SNF related BAF chromatin remodeling complex subunit C2): SWI/SNF complex subunit SMARCC2
- SMARCD1 (SWI/SNF related BAF chromatin remodeling complex subunit D1): SWI/SNF-related matrix-associated actin-dependent regulator of chromatin subfamily D member 1
- SMARCE1 (SWI/SNF related BAF chromatin remodeling complex subunit E1): SWI/SNF-related matrix-associated actin-dependent regulator of chromatin subfamily E member 1
- SMN1 (survival of motor neuron 1, telomeric): Survival motor neuron protein
- SNRNP200 (small nuclear ribonucleoprotein U5 subunit 200): U5 small nuclear ribonucleoprotein 200 kDa helicase
- SNRNP40 (small nuclear ribonucleoprotein U5 subunit 40): U5 small nuclear ribonucleoprotein 40 kDa protein
- SNRNP70 (small nuclear ribonucleoprotein U1 subunit 70): U1 small nuclear ribonucleoprotein 70 kDa
- SNRPA (small nuclear ribonucleoprotein polypeptide A): U1 small nuclear ribonucleoprotein A
- SNRPA1 (small nuclear ribonucleoprotein polypeptide A'): U2 small nuclear ribonucleoprotein A'
- SNRPB (small nuclear ribonucleoprotein polypeptides B and B1): Small nuclear ribonucleoprotein-associated proteins B and B'
- SNRPB2 (small nuclear ribonucleoprotein polypeptide B2): U2 small nuclear ribonucleoprotein B''
- SNRPC (small nuclear ribonucleoprotein polypeptide C): U1 small nuclear ribonucleoprotein C
- SNRPD1 (small nuclear ribonucleoprotein D1 polypeptide): Small nuclear ribonucleoprotein Sm D1
- SNRPD2 (small nuclear ribonucleoprotein D2 polypeptide): Small nuclear ribonucleoprotein Sm D2
- SNRPD3 (small nuclear ribonucleoprotein D3 polypeptide): Small nuclear ribonucleoprotein Sm D3
- SNRPE (small nuclear ribonucleoprotein polypeptide E): Small nuclear ribonucleoprotein E
- SNRPF (small nuclear ribonucleoprotein polypeptide F): Small nuclear ribonucleoprotein F
- SNRPG (small nuclear ribonucleoprotein polypeptide G): Small nuclear ribonucleoprotein G
- SREK1 (splicing regulatory glutamic acid and lysine rich protein 1): Splicing regulatory glutamine/lysine-rich protein 1
- SRRM2 (serine/arginine repetitive matrix 2): Serine/arginine repetitive matrix protein 2
- SRRT (serrate, RNA effector molecule): Serrate RNA effector molecule homolog
- SRSF1 (serine and arginine rich splicing factor 1): Serine/arginine-rich splicing factor 1
- SRSF11 (serine and arginine rich splicing factor 11): Serine/arginine-rich splicing factor 11
- SRSF2 (serine and arginine rich splicing factor 2): Serine/arginine-rich splicing factor 2
- SRSF3 (serine and arginine rich splicing factor 3): Serine/arginine-rich splicing factor 3
- SRSF4 (serine and arginine rich splicing factor 4): Serine/arginine-rich splicing factor 4
- SRSF5 (serine and arginine rich splicing factor 5): Serine/arginine-rich splicing factor 5
- SRSF6 (serine and arginine rich splicing factor 6): Serine/arginine-rich splicing factor 6
- SRSF7 (serine and arginine rich splicing factor 7): Serine/arginine-rich splicing factor 7
- SRSF8 (serine and arginine rich splicing factor 8): Serine/arginine-rich splicing factor 8
- STRAP (serine/threonine kinase receptor associated protein): Serine-threonine kinase receptor-associated protein
- SYNCRIP (synaptotagmin binding cytoplasmic RNA interacting protein): Heterogeneous nuclear ribonucleoprotein Q
- U2AF1 (U2 small nuclear RNA auxiliary factor 1): Splicing factor U2AF 35 kDa subunit
- U2AF2 (U2 small nuclear RNA auxiliary factor 2): Splicing factor U2AF 65 kDa subunit
- U2SURP (U2 snRNP associated SURP domain containing): U2 snRNP-associated SURP motif-containing protein
- USP39 (ubiquitin specific peptidase 39): Ubiquitin carboxyl-terminal hydrolase 39
- YBX1 (Y-box binding protein 1): Y-box-binding protein 1
- ZCCHC8 (zinc finger CCHC-type containing 8): Zinc finger CCHC domain-containing protein 8

Functions: mRNA splicing, via spliceosome; spliceosomal complex
